D-argininium(1+) (Homo sapiens): relations recorded in Recon X
The pairs below are inferred automatically from reactions and complexes. Any citations are for those, not for the pair itself.

D-argininium(1+) is used to produce 5-guanidino-2-oxopentanoic acid [PMID 8103425, 9153402]; ammonium [PMID 8103425, 9153402]; hydrogen peroxide [PMID 8103425, 9153402].